Pathway figure: Illustration of the metabolic pathway analysis for zidovudine with thick arrows indicating targets identified by the automatic classifier
Paper: USING PharmGKB TO TRAIN TEXT MINING APPROACHES FOR IDENTIFYING POTENTIAL GENE TARGETS FOR PHARMACOGENOMIC STUDIES. S. PAKHOMOV, et al. J Biomed Inform. ;45(5):862-869. PMC3438361, F2
Candidate Homo sapiens genes, from OCR of the figure and alias matching: UGT2B7, AMT, NDP, GAMT, SLC28A3, SLC22A6, SLC22A7, SLC22A8, SLC22A11, CYP2E1, CYP2C9, CYP3A4
